EC 2.1.1.78: isoorientin 3'-O-methyltransferase (BRENDA)
Reaction: S-adenosyl-L-methionine + isoorientin = S-adenosyl-L-homocysteine + isoscoparin
Class: Transferases > Transferring one-carbon groups > Methyltransferases
Synonyms: isoorientin 3'-methyltransferase

Protein in Silene latifolia subsp. alba: studied in [Van Brederode 1982]
Natural substrates and products in Silene latifolia subsp. alba: S-adenosyl-L-methionine + isoorientin -> S-adenosyl-L-homocysteine + isoscoparin (involved in biosynthesis of flavones) [Van Brederode 1982]
Substrates and products in Silene latifolia subsp. alba: S-adenosyl-L-methionine + caffeic acid -> ? [Van Brederode 1982]; S-adenosyl-L-methionine + isoorientin -> S-adenosyl-L-homocysteine + isoscoparin [Van Brederode 1982]; S-adenosyl-L-methionine + isoorientin 2''-O-rhamnoside -> S-adenosyl-L-homocysteine + isoscoparin 2''-O-rhamnoside [Van Brederode 1982]
Metals and ions in Silene latifolia subsp. alba: Co2+ (slightly stimulatory) [Van Brederode 1982]; Mn2+ (slightly stimulatory) [Van Brederode 1982]
Inhibitors (-) in Silene latifolia subsp. alba: EDTA [Van Brederode 1982]; Hg2+ [Van Brederode 1982]; Zn2+ [Van Brederode 1982]
KM in Silene latifolia subsp. alba: 0.001 mM for caffeic acid (second substrate caffeic acid) [Van Brederode 1982]; 0.0012 mM for S-adenosyl-L-methionine (second substrate caffeic acid) [Van Brederode 1982]; 0.004 mM for S-adenosyl-L-methionine (second substrate isoorientin) [Van Brederode 1982]; 0.005 mM for S-adenosyl-L-methionine (second substrate isoorientin 2''-O-rhamnoside) [Van Brederode 1982]; 0.007 mM for isoorientin 2''-O-rhamnoside (second substrate S-adenosyl-L-methionine) [Van Brederode 1982]; 0.32 mM for isoorientin [Van Brederode 1982]
Source tissue in Silene latifolia subsp. alba: leaf [Van Brederode 1982]
pH optimum in Silene latifolia subsp. alba: 8 (isoorientin as substrate) [Van Brederode 1982]
pH range in Silene latifolia subsp. alba: 7-9 [Van Brederode 1982]
Temperature optimum in Silene latifolia subsp. alba: 45 °C [Van Brederode 1982]
Temperature range in Silene latifolia subsp. alba: 30-55 °C (35% of maximum activity at 30°C and 55°C) [Van Brederode 1982]
Thermal stability in Silene latifolia subsp. alba: 40 °C (after 20 min: 55% activity remains, after 40 min 20% activity remains) [Van Brederode 1982]
Purification in Silene latifolia subsp. alba: partial [Van Brederode 1982]

References:
[Van Brederode 1982] Van Brederode, J.; Kamps-Heinsbroek, R.; Mastenbroek, O. Biochemical and ontogenetic evidence that the ferulic acid and isocoparin formation in silene are catalyzed by different enzymes (1982), Z. Pflanzenphysiol., 106, 43-53.